RHEA:63628: hexadecanoate + holo-[ACP] + ATP = hexadecanoyl-[ACP] + AMP + diphosphate

Left side:
- hexadecanoate: CHEBI:7896; formula C16H31O2, charge -1; SMILES CCCCCCCCCCCCCCCC(=O)[O-]
- holo-[ACP]: GENERIC:9685; reactive part O-(pantetheine-4'-phosphoryl)-L-serine residue (CHEBI:64479)
- ATP [ATP(4−)]: CHEBI:30616; formula C10H12N5O13P3, charge -4; SMILES Nc1ncnc2c1ncn2[C@@H]1O[C@H](COP(=O)([O-])OP(=O)([O-])OP(=O)([O-])[O-])[C@@H](O)[C@H]1O
Right side:
- hexadecanoyl-[ACP]: GENERIC:9652; reactive part O-(S-hexadecanoylpantetheine-4'-phosphoryl)-L-serine residue (CHEBI:78483)
- AMP [adenosine 5'-monophosphate(2−)]: CHEBI:456215; formula C10H12N5O7P, charge -2; SMILES Nc1ncnc2c1ncn2[C@@H]1O[C@H](COP(=O)([O-])[O-])[C@@H](O)[C@H]1O
- diphosphate [diphosphate(3−)]: CHEBI:33019; formula HO7P2, charge -3; SMILES O=P([O-])([O-])OP(=O)([O-])O
Reaction SMILES (left to right): CCCCCCCCCCCCCCCC(=O)[O-].*N[C@@H](COP(=O)([O-])OCC(C)(C)[C@@H](O)C(=O)NCCC(=O)NCCS)C(*)=O.NC1=NC=NC2=C1N=CN2[C@@H]1O[C@H](COP(=O)([O-])OP(=O)([O-])OP(=O)([O-])[O-])[C@@H](O)[C@H]1O>>*N[C@@H](COP(=O)([O-])OCC(C)(C)[C@@H](O)C(=O)NCCC(=O)NCCSC(=O)CCCCCCCCCCCCCCC)C(*)=O.NC1=NC=NC2=C1N=CN2[C@@H]1O[C@H](COP(=O)([O-])[O-])[C@@H](O)[C@H]1O.O=P([O-])([O-])OP(=O)([O-])O
Status: approved, chemically balanced.
Gene Ontology function: GO:0008922 long-chain fatty acid [acyl-carrier-protein] ligase activity
Cross-references: MetaCyc RXN-13267
Comment: Multi-step reaction: RHEA:43708 and RHEA:63624
Specific form of: a long-chain fatty acid + holo-[ACP] + ATP = a long-chain fatty acyl-[ACP] + AMP + diphosphate (RHEA:45588)
General form of 1 reaction(s):
- holo-[(hydroxy)phthioceranic acid synthase] + hexadecanoate + ATP = hexadecanoyl-[(hydroxy)phthioceranic acid synthase] + AMP + diphosphate (RHEA:59164)

Enzymes curated in Swiss-Prot (3 proteins, 2 organisms):
- Mycobacterium tuberculosis (strain ATCC 25618 / H37Rv): fadD32, Long-chain-fatty-acid--AMP ligase FadD32 (O53580; physiological direction left-to-right; experimental; PMID:19436070); fadD10, Medium/long-chain-fatty-acid--[acyl-carrier-protein] ligase FadD10 (P9WQ55; physiological direction left-to-right; experimental; PMID:22451903, PMID:23625916)
- Mycolicibacterium smegmatis (strain ATCC 700084 / mc(2)155) (Mycobacterium smegmatis): mbtM, Medium/long-chain-fatty-acid--[acyl-carrier-protein] ligase MbtM (A0QUA1; physiological direction left-to-right; experimental; PMID:23935107)

Literature: PMID:23625916, PMID:23935107, PMID:22451903
